FMN regulon
Bacillus licheniformis DSM 13, RegPrecise 3

Biological process: Riboflavin biosynthesis
Effector: Flavin mononucleotide
Regulator family: RF00050
Regulog: FMN - Bacillales
Regulator type: RNA regulatory element
Size: 5 genes in 2 operons
Method: comparative genomics reconstruction; positions are relative to the first gene's start codon

Regulated operons:
Operon ribD-ribE-ribBA-ribH
  Element: AAGAGACTATGTAAA... at -110 (score 108)
  ribD (BLi02475): Diaminohydroxyphosphoribosylaminopyrimidine deaminase (EC 3.5.4.26) / 5-amino-6-(5-phosphoribosylamino)uracil reductase (EC 1.1.1.193)
  ribE (BLi02474): Riboflavin synthase alpha chain (EC 2.5.1.9)
  ribBA (BLi02473): 3,4-dihydroxy-2-butanone 4-phosphate synthase / GTP cyclohydrolase II (EC 3.5.4.25)
  ribH (BLi02472): 6,7-dimethyl-8-ribityllumazine synthase (EC 2.5.1.9)
Operon ribU
  Element: AGGTTCCGCGCGTTT... at -157 (score 124.3)
  ribU (BLi02444): Substrate-specific component RibU of riboflavin ECF transporter
